Growth hormone receptor (gene ghr, UniProt B3VHT8, BMDBP01358, locus 20q17)

Organism: Bos taurus
Type: enzyme
General function: Involved in growth hormone receptor activity

Associated metabolites
Phosphate